Organism: Arabidopsis thaliana
Source: AraCyc PMN 17

Steps:
1. violaxanthin <=> trans-neoxanthin (EC 5.3.99.9)
   enzyme: neoxanthin synthase non-catalytic putative component, encoded by ABA4 (AT1G67080); located in chloroplast membrane; evidence: PMID 17470058. Note: The ABA4 protein appears to play a role in trans-neoxanthin production based on analyses of aba4 mutants. However, attempts to demonstrate enzymatic activity for ABA4 in vitro were unsuccessful, and ABA4 does not possess any known enzymatically active domains [PMID 17470058]. It is therefore possible that ABA4 does not directly catalyze the formation of trans-neoxanthin, or perhaps additional accessory proteins must interact with ABA4 to allow it to function in vitro [PMID 17470058]. ABA4 does have four predicted transmembrane helices that indicate some potential structural similarity between ABA4 and the rhodopsin apoprotein which binds to the structurally-related compound 11-cis-Retinal, and aba4 mutants have elevated levels of "trans-violaxanthin and cis-violaxanthin, as well as reduced levels of "trans-neoxanthin and cis-neoxanthin [PMID 17470058]. Conversely, overexpression of ABA4 increases the levels of trans-neoxanthin and cis-neoxanthin [PMID 17470058]. Nevertheless, no evidence of catalytic activity for ABA4 has been detected thus far [PMID 17470058]. ABA4 transcripts are expressed throughout Arabidopsis plants and do not change appreciably in response to drought stress, but mutant analyses indicate that ABA4 may play a role in protecting plants from water deficits [PMID 17470058]. Proteins similar to ABA4 have been identified by sequence homology in other plants and they all seem to possess chloroplast signal peptides. Putative orthologs in cyanobacteria that lack a signal peptide have also been found [PMID 17470058]. Further work will be required to determine if any of these proteins have neoxanthin synthase activity alone or in a novel enzymatic complex.
2. trans-neoxanthin => 9'-cis-neoxanthin (EC 5.2.1)
   no enzyme is linked to this step in the database
3. antheraxanthin + L-ascorbate => zeaxanthin + dehydroascorbate + H2O (EC 1.10.99.3)
   no enzyme is linked to this step in the database
   follows step 4
4. zeaxanthin + 2 reduced ferredoxin [iron-sulfur] cluster + 2 H+ + dioxygen => antheraxanthin + 2 oxidized ferredoxin [iron-sulfur] cluster + H2O (EC 1.14.13.90)
   enzyme: zeaxanthin epoxidase, encoded by ABA1 (AT5G67030.1)
5. violaxanthin + L-ascorbate => antheraxanthin + dehydroascorbate + H2O (EC 1.10.99.3)
   no enzyme is linked to this step in the database
   follows step 6
6. antheraxanthin + 2 reduced ferredoxin [iron-sulfur] cluster + 2 H+ + dioxygen => violaxanthin + 2 oxidized ferredoxin [iron-sulfur] cluster + H2O (EC 1.14.13.90)
   enzyme: antheraxanthin epoxidase, encoded by ABA1 (AT5G67030.1)
   follows step 4
7. β-carotene + dioxygen + 2 reduced ferredoxin [iron-sulfur] cluster + 2 H+ => β-cryptoxanthin + H2O + 2 oxidized ferredoxin [iron-sulfur] cluster (EC 1.14.99.-)
   enzyme: β-ring hydroxylase, encoded by β-OHase 1 (AT4G25700)
   enzyme: β-ring hydroxylase, encoded by β-OHase 2 (AT5G52570); evidence: PMID 12782726, 11587509. Note: A second Arabidopsis thaliana β-hydroxylase shares 70% identity with the β-ring hydroxylase previously identified [PMID 11587509]. The gene was isolated and expressed in recombinant E. coli strains engineered to accumulate β- or ε-carotenes: in a β-carotene-accumulating background, the β-hydroxylase 2 cDNA produced 90% zeaxanthin and 6% of β-cryptoxanthin intermediate; in an ε-carotene-accumulating background (δ-carotene), the cDNA produced only small amounts (<6%) of the hydroxylated product: ε,ψ-carotene-3-ol [PMID 11587509]. The enzyme was not tested for its ability to hydroxylase α-carotene, but it is hypothesized that it can perform this activity [PMID 12782726]. Moreover, mutants deficient in the production of this enzyme were isolated and shown to be defective in the production of β-ring hydroxylated carotenoids. The mere depletion of one gene does not suffice to abolish the activity as a degree of genetic redundancy was observed for this activity [PMID 12782726].
8. β-cryptoxanthin + dioxygen + 2 reduced ferredoxin [iron-sulfur] cluster + 2 H+ => zeaxanthin + H2O + 2 oxidized ferredoxin [iron-sulfur] cluster (EC 1.14.99.-)
   enzyme: β-ring hydroxylase, encoded by β-OHase 1 (AT4G25700)
   enzyme: β-ring hydroxylase, encoded by β-OHase 2 (AT5G52570); evidence: PMID 12782726, 11587509. Note: A second Arabidopsis thaliana β-hydroxylase shares 70% identity with the β-ring hydroxylase previously identified [PMID 11587509]. The gene was isolated and expressed in recombinant E. coli strains engineered to accumulate β- or ε-carotenes: in a β-carotene-accumulating background, the β-hydroxylase 2 cDNA produced 90% zeaxanthin and 6% of β-cryptoxanthin intermediate; in an ε-carotene-accumulating background (δ-carotene), the cDNA produced only small amounts (<6%) of the hydroxylated product: ε,ψ-carotene-3-ol [PMID 11587509]. The enzyme was not tested for its ability to hydroxylase α-carotene, but it is hypothesized that it can perform this activity [PMID 12782726]. Moreover, mutants deficient in the production of this enzyme were isolated and shown to be defective in the production of β-ring hydroxylated carotenoids. The mere depletion of one gene does not suffice to abolish the activity as a degree of genetic redundancy was observed for this activity [PMID 12782726].
9. 2 geranylgeranyl pyrophosphate => prephytoene pyrophosphate + pyrophosphate (EC 2.5.1.32)
   enzyme: prephytoene synthase, encoded by PSY (AT5G17230); evidence: PMID 8016277, 9351247, 12805607. Note: Phytoene synthase (PSY) catalyzes the committed step to carotenoids. The enzyme converts all-trans-geranyl-geranyl diphosphate, produced by the upstream methylerythritol phosphate pathway and geranylgeranyl pyrophosphate synthase, to 15-cis-phytoene. A cDNA encoding phytoene synthase (PSY) was isolated from Arabidopsis thaliana [PMID 8016277] based on the PSY1 cDNA of tomato. Phytoene synthase catalyzes the dimerization of two molecules of geranylgeranyl pyrophosphate to phytoene. The PSY gene was overexpressed in Arabidopsis seedlings resulting in a significant increase of one the phytoene successor intermediate β-carotene [PMID 12805607]. It has been demonstrated in phytochrome mutants of Arabidopsis thaliana that the expression of PSY is under the control of phytochrome [PMID 9351247].
10. prephytoene pyrophosphate => 15-cis-phytoene + pyrophosphate (EC 2.5.1.32)
   enzyme: phytoene synthase, encoded by PSY (AT5G17230); evidence: PMID 8016277, 9351247, 12805607. Note: Phytoene synthase (PSY) catalyzes the committed step to carotenoids. The enzyme converts all-trans-geranyl-geranyl diphosphate, produced by the upstream methylerythritol phosphate pathway and geranylgeranyl pyrophosphate synthase, to 15-cis-phytoene. A cDNA encoding phytoene synthase (PSY) was isolated from Arabidopsis thaliana [PMID 8016277] based on the PSY1 cDNA of tomato. Phytoene synthase catalyzes the dimerization of two molecules of geranylgeranyl pyrophosphate to phytoene. The PSY gene was overexpressed in Arabidopsis seedlings resulting in a significant increase of one the phytoene successor intermediate β-carotene [PMID 12805607]. It has been demonstrated in phytochrome mutants of Arabidopsis thaliana that the expression of PSY is under the control of phytochrome [PMID 9351247].
11. 15-cis-phytoene + a plastoquinone => 15,9'-di-cis-phytofluene + a plastoquinol
   no enzyme is linked to this step in the database
12. 15,9'-di-cis-phytofluene + a plastoquinone => 9,15,9'-tri-cis-ζ-carotene + a plastoquinol
   no enzyme is linked to this step in the database
13. 9,15,9'-tri-cis-ζ-carotene <=> 9,9'-di-cis-ζ-carotene (EC 5.2.1.12; spontaneous)
   enzyme: ζ-carotene isomerase, encoded by Z-ISO (AT1G10830); evidence: PMID 20335404, 26075523. Note: The reaction catalyzed by this ζ-carotene isomerase is one of four redox reactions that are coupled to an electron transport chain and convert the colorless 15-cis-phytoene to the red-colored all-trans-lycopene. While this reaction can be catalyzed by light, it is also catalyzed enzymatically, as all-trans-lycopene biosynthesis can occur in the dark. The Z-ISO gene has been identified by analyzing mutants that accumulated 9,15,9'-tri-cis-ζ-carotene in the dark [PMID 20335404]. Sequence comparison for 12 candidate genes pointed to only one mutated gene, At1g10830. Transcript levels were induced by light and reduced by night extension. The highest transcript levels were detected in leaf. The protein is localized in the chloroplast. To demonstrate the function of the gene, an E. coli complementation platform was utilized. Using this system, it was demonstrated that 9,15,9'-tri-cis-ζ-carotene was converted to 9,9'-di-cis-ζ-carotene only in the presence of the gene [PMID 20335404]. Similar sequences were found in higher and lower plants, algae, diatoms, and cyanobacteria. The function of the maize homolog was directly demonstrated by an in vitro activity assay with purified recombinant protein [PMID 26075523]. The isomerase activity was controlled by redox state. The maize enzyme was functional only in its reduced form, and was shown to be a heme-containing enzyme.
14. 9,9'-di-cis-ζ-carotene + an electron-transfer quinone => 7,9,9'-cis-neurosporene + an electron-transfer quinol
   enzyme: 9,9'-di-cis-ζ-carotene desaturase, encoded by ZDS (AT3G04870.1)
15. 7,9,9'-cis-neurosporene + an electron-transfer quinone => prolycopene + an electron-transfer quinol
   enzyme: 7,9,9'-cis-neurosporene desaturase, encoded by ZDS (AT3G04870.1)
16. prolycopene => all-trans-lycopene (EC 5.2.1.13)
   enzyme: prolycopene isomerase, encoded by AT1G57770
   enzyme: prolycopene isomerase, encoded by CRTISO (AT1G06820); evidence: PMID 11884677. Note: Mutants affected in the Arabidopsis thaliana CRTISO gene accumulate acyclic, poly-cis-carotene precursors: prolycopene, 7,9,9'-cis-neurosporene and a mix of ζ-carotene isomers [PMID 11884677]. The accumulation of these compounds leads to a distinctive orange-yellow coloration of the cotyledons, in constrast with the yellow coloration of those of wild type. The accumulation of cis-carotenes rapidly disappears upon exposure to light. The protein responsible for this mutant phenotype was identified as a carotenoid isomerase. Its activity was confirmed by heterologous expression in E. coli: extracts of mutant, dark-grown Arabidopsis mutants were co-incubated with recombinant CRTISO-expressing E. coli extracts; the mixture was shown to consistently contain an increase in all-trans-lycopene, neurosporene and all-trans-ζ-carotene [PMID 11884677].
17. δ-carotene => α-carotene (EC 5.5.1.19)
   no enzyme is linked to this step in the database
18. H+ + α-carotene + NADPH + dioxygen => zeinoxanthin + NADP+ + H2O (EC 1.14.99)
   enzyme: β-ring hydroxylase, encoded by β-OHase 1 (AT4G25700)
   enzyme: α-carotene β-ring hydroxlase, encoded by β-OHase 2 (AT5G52570); evidence: PMID 12782726, 11587509. Note: A second Arabidopsis thaliana β-hydroxylase shares 70% identity with the β-ring hydroxylase previously identified [PMID 11587509]. The gene was isolated and expressed in recombinant E. coli strains engineered to accumulate β- or ε-carotenes: in a β-carotene-accumulating background, the β-hydroxylase 2 cDNA produced 90% zeaxanthin and 6% of β-cryptoxanthin intermediate; in an ε-carotene-accumulating background (δ-carotene), the cDNA produced only small amounts (<6%) of the hydroxylated product: ε,ψ-carotene-3-ol [PMID 11587509]. The enzyme was not tested for its ability to hydroxylase α-carotene, but it is hypothesized that it can perform this activity [PMID 12782726]. Moreover, mutants deficient in the production of this enzyme were isolated and shown to be defective in the production of β-ring hydroxylated carotenoids. The mere depletion of one gene does not suffice to abolish the activity as a degree of genetic redundancy was observed for this activity [PMID 12782726].
   enzyme: β-ring hydroxylase, encoded by LUT5 (AT1G31800); evidence: PMID 16492736. Note: A number of Arabidopsis thaliana mutants affected in the LUT5 gene were shown to be defective in the production of lutein (18% reduction) and accumulates two lutein biosynthesis-intermediate compounds: α-carotene and α-cryptoxanthin. Moreover, a reduction in total amounts of β,β-carotenoids is observed alongside an increase in total β,ε-carotenoids [PMID 16492736]. It is therefore thought that the protein encoded by this gene possesses β-ring hydroxylase activity [PMID 16492736]. The enzyme has not been purified and characterized.
19. zeinoxanthin + a reduced [NADPH-hemoprotein reductase] + dioxygen => lutein + an oxidized [NADPH-hemoprotein reductase] + H2O (EC 1.14.14.158)
   enzyme: carotene epsilon-hydroxylase, encoded by AT4G15110
   enzyme: carotene beta-ring hydroxylase, encoded by LUT5 (AT1G31800); evidence: PMID 16492736. Note: A number of Arabidopsis thaliana mutants affected in the LUT5 gene were shown to be defective in the production of lutein (18% reduction) and accumulates two lutein biosynthesis-intermediate compounds: α-carotene and α-cryptoxanthin. Moreover, a reduction in total amounts of β,β-carotenoids is observed alongside an increase in total β,ε-carotenoids [PMID 16492736]. It is therefore thought that the protein encoded by this gene possesses β-ring hydroxylase activity [PMID 16492736]. The enzyme has not been purified and characterized.
   enzyme: ε-ring hydroxylase, encoded by LUT1 (AT3G53130); evidence: PMID 12782726, 11587509, 8837513, 14709673. Note: A number of Arabidopsis thaliana mutants affected in the LUT1 gene were shown to be defective in the production of lutein from zeinoxanthin, indicating that the enzyme encoded by this gene possesses ε-hydroxylase activity [PMID 14709673, 8837513]. The enzyme has not been purified and characterized.
20. all-trans-lycopene => δ-carotene (EC 5.5.1.18)
   enzyme: lycopene ε cyclase, encoded by LUT2 (AT5G57030); evidence: PMID 8837512. Note: The cDNA encoding the ε-cyclase catalyzing the cyclization of lycopene was isolated from Arabidopsis thaliana and recombinant expressed in E. coli. It was demonstrated that the ε-cyclase added one ring forming the monocyclic δ-carotene but was unable to introduce a second ε ring [PMID 8837512].
21. all-trans-lycopene => γ-carotene (EC 5.5.1.19)
   enzyme: lycopene β cyclase, encoded by LYC (AT3G10230); evidence: PMID 8837512. Note: Encodes a protein with lycopene β-cyclase activity. This enzyme uses the linear, symmetrical lycopene as substrate. The enzyme introduces a ring at both ends of lycopene to form the bicyclic β-carotene (via the formation of the intermediate γ-carotene). The LYC gene from Arabidopsis was recombinantly expressed in engineered E. coli strains modified to produced neurosporene or lycopene. In the former, the gene product led to the formation of β-zeacarotene, whilst in the latter case, it led to the formation of β-carotene with no detectable γ-intermediate [PMID 8837512].
22. γ-carotene => β-carotene (EC 5.5.1.19)
   no enzyme is linked to this step in the database

Genes (14): ABA4, ABA1, BETA-OHASE 1, BETA-OHASE 2, PSY, Z-ISO, ZDS, AT1G57770, CRTISO, CYP97A3, CYP97B3, LUT1, LUT2, LYC

Pathway name: superpathway of carotenoid biosynthesis in plants

Identifier: CAROTENOID-PWY
Pathway class: C40 Carotenoid Biosynthesis
Sub-pathways: neoxanthin biosynthesis; violaxanthin, antheraxanthin and zeaxanthin interconversion; zeaxanthin biosynthesis; trans-lycopene biosynthesis II (oxygenic phototrophs and green sulfur bacteria); lutein biosynthesis; α-carotene biosynthesis; β-carotene biosynthesis
Linked pathways: isopentenyl pyrophosphate -> methylerythritol phosphate pathway I; geranylgeranyl pyrophosphate -> geranylgeranyl pyrophosphate biosynthesis; 9'-cis-neoxanthin -> abscisic acid biosynthesis
